# Cytochrome P450, family 46, subfamily A, polypeptide 1 (gene CYP46A1, UniProt Q08DD0, BMDBP01509)

Organism: Bos taurus
Type: enzyme
General function: Secondary metabolites biosynthesis, transport and catabolism

## Associated metabolites
Iron; Heme